fadD19 (Medium/long-chain-fatty-acid--CoA/3-oxocholest-4-en-26-oate--CoA ligase, P9WQ51), Mycobacterium tuberculosis H37Rv

Lipid metabolism enzyme curated in SwissLipids (SLP:000000976). Curated reactions: 14.

1. dodecanoate + ATP + CoA => dodecanoyl-CoA + diphosphate + AMP (RHEA:33624)
2. CoA + ATP + hexadecanoate => hexadecanoyl-CoA + diphosphate + AMP (RHEA:30752)
3. CoA + hexanoate + ATP => diphosphate + AMP + hexanoyl-CoA (RHEA:43741)
4. CoA + ATP + (25S)-Delta4-dafachronate => diphosphate + AMP + (25S)-3-oxocholest-4-en-26-oyl-CoA(4-) (RHEA:29292)
5. 3beta-hydroxy-5-cholestenoate + ATP + CoA => diphosphate + 3beta-hydroxy-5-cholestenoyl-CoA + AMP (RHEA:43881)
6. ATP + 12-methyloctadecanoate + CoA => AMP + 12-methyloctadecanoyl-CoA + diphosphate (RHEA:44201)
7. ATP + 3-methylundecanoate + CoA => 3-methylundecanoyl-CoA + diphosphate + AMP (RHEA:44197)
8. ATP + CoA + 2-methylhexadecanoate => 2-methylhexadecanoyl-CoA + AMP + diphosphate (RHEA:44193)
9. ATP + CoA + 15-hydroxypentadecanoate => diphosphate + 15-hydroxypentadecanoyl-CoA + AMP (RHEA:44221)
10. CoA + ATP + 12-hydroxyoctadecanoate => 12-hydroxyoctadecanoyl-CoA + diphosphate + AMP (RHEA:44217)
11. ATP + 3-hydroxytetradecanoate + CoA => diphosphate + 3-hydroxytetradecanoyl-CoA + AMP (RHEA:44213)
12. ATP + CoA + tetradecanoate => AMP + diphosphate + tetradecanoyl-CoA (RHEA:33620)
13. decanoate + ATP + CoA => decanoyl-CoA + diphosphate + AMP (RHEA:33628)
14. CoA + ATP + octadecanoate => AMP + octadecanoyl-CoA + diphosphate (RHEA:33616)